Automatic matches of the figure's words to Homo sapiens gene names (unchecked): GRB2, GAB2, SHOC2, SPRED1

Caption: RAS-mitogen-activated protein kinase signaling pathway. Extracellular ligand such as growth factor (GF) binds to GF receptor and activates cytoplasmatic part of the receptor (a tyrosine kinase), which by phosphorylation enables binding with docking proteins such as GRB2. This protein forms a complex with sons of sevenless (SOS) guanine nucleotide exchange factor and activates it. Activated SOS removes guanosine diphosphate from RAS protein and activates it. Activated RAS protein then activates rapidly accelerated fibrosarcoma (RAF) kinase, and RAF kinase subsequently activates MEK kinase (mitogen-activated protein [MAP] kinase kinase). MEK kinase finally activates mitogen-activated protein kinase MAPK, also known as extracellular signal regulated kinase. Mutations in genes controlling production of these signaling proteins, causing Noonan syndrome, are indicated (PTPN11, SOS1, KRAS, NRAS, SHOC2, RAF1, BRAF, MEK1).
Paper: A lethal course of hypertrophic cardiomyopathy in Noonan syndrome due to a novel germline mutation in the KRAS gene: case study. Gregor Nosan, et al. Croat Med J. 2013 Dec;54(6):574-578. PMC3893993, F3
Pathway figure: RAS-mitogen-activated protein kinase signaling pathway
